Pathway figure: Sphingolipid signaling pathway and sphingolipid metabolism
Paper: Analyzing Gene Expression Profiles from Ataxia and Spasticity Phenotypes to Reveal Spastic Ataxia Related Pathways. Andrea C. Kakouri, et al. Int J Mol Sci. 2020 Sep;21(18):6722. PMC7555177, F5
Candidate Homo sapiens genes, from OCR of the figure and alias matching: S1PR3, S1PR4, BDKRB2, S1PR1, FYN, TNF, PIK3R1, GNAI2, GAB2, PIK3R2, GNA12, GNA11, NSMAF, GLB1, RHO, GBA2, UGCG, ROCK2, SPHK1, SGPP1, PTEN, PRKCA, MAP2K1, AKT2, CERK, ACER3, CER1, PRKCZ, CTSD, BID, GALC, BAX

Caption: Schematic representation of sphingolipid signaling pathway and sphingolipid metabolism. The DEGs of neuronal “ataxia” datasets are presented. Green arrows represent under-expression and red arrows over-expression. The genes designated by both red and green arrows represent different expression change in datasets of different tissues (under-expressed in one tissue, over-expressed in another).
